Reaction: (+)-artemisinate (MNXM13415) + NADP(+) (MNXM5) + H2O (WATER) = O2 (MNXM735438) + NADPH (MNXM738702) + (+)-artemisinic aldehyde (MNXM8320)
Mass and charge balanced.

The same reaction in each source database:
- ModelSEED: NADPH + O2 + artemisinic aldehyde = H2O + NADP + artemisinate

Names: RXN-12314.c; artemisinic-aldehyde,NADPH:oxygen 12-oxidoreductase
EC numbers: 1.14.13.-
Source identifiers: ModelSEED rxn22772
MetaNetX MNXR176366
